Possible Homo sapiens genes, matched automatically to the figure's text: STAT3, EGFR, SRC, JAK2
Possible Mus musculus genes, matched automatically to the figure's text: Stat3, Egfr, Src, Jak2

Caption: When gefitinib resistance occurs, the cancer cells would try to break through the EGFR/STAT3 signaling pathway. Due to the persistent inhibition of EGFR by gefitinib, they had to compensatively activate other signaling pathways which pass through STAT3. Blocking STAT3 activation by LL1 can reactivate the efficacy of gefitinib.
Paper: Targeting STAT3 signaling overcomes gefitinib resistance in non-small cell lung cancer. Zhe Liu, et al. Cell Death Dis. 2021 Jun;12(6):561. PMC8166856, F7
Pathway figure: STAT3 in gefitinib resistance
